Organism: Francisella tularensis subsp. tularensis (strain SCHU S4 / Schu 4)

Member: Phosphate acyltransferase, gene plsX (FTT_1372), UniProt Q5NF71, EC 2.3.1.274
  a fatty acyl-[ACP] + phosphate = an acyl phosphate + holo-[ACP] [RHEA:42292]
  Location: Cytoplasm
  Function: Catalyzes the reversible formation of acyl-phosphate (acyl-PO(4)) from acyl-[acyl-carrier-protein] (acyl-ACP). This enzyme utilizes acyl-ACP as fatty acyl donor, but not acyl-CoA.
  Evidence for the pathway: by sequence model
Member: Glycerol-3-phosphate acyltransferase, gene plsY (FTT_1123), UniProt Q5NFU6, EC 2.3.1.275
  an acyl phosphate + sn-glycerol 3-phosphate = a 1-acyl-sn-glycero-3-phosphate + phosphate [RHEA:34075]
  Location: Cell inner membrane; Multi-pass membrane protein
  Function: Catalyzes the transfer of an acyl group from acyl-phosphate (acyl-PO(4)) to glycerol-3-phosphate (G3P) to form lysophosphatidic acid (LPA). This enzyme utilizes acyl-phosphate as fatty acyl donor, but not acyl-CoA or acyl-ACP.
  Evidence for the pathway: by sequence model

Pathway: phospholipid metabolism (lipid metabolism) in Francisella tularensis subsp. tularensis (strain SCHU S4 / Schu 4).
